# Ubiquinol
KEGG compound C00390
Also called: QH2; CoQH2; Ubiquinol-n

## Properties
Formula: C14H20O4(C5H8)n

## Reactions
Ammonia + Oxygen + Ubiquinol <=> Hydroxylamine + H2O + Ubiquinone (R00148, EC 1.14.99.39)
D-Fructose + Ubiquinone <=> 5-Dehydro-D-fructose + Ubiquinol (R00873, EC 1.1.5.14)
Ubiquinol + 2 Ferricytochrome c <=> Ubiquinone + 2 Ferrocytochrome c + 2 H+ (R02161, EC 7.1.1.8)
Ubiquinol + NAD+ <=> Ubiquinone + NADH + H+ (R02163, EC 1.6.5.9)
Ubiquinol + Nitrate <=> Ubiquinone + Nitrite + H2O (R02165, EC 1.7.99.-)
Pyruvate + Ubiquinone + H2O <=> Acetate + Ubiquinol + CO2 (R03145, EC 1.2.5.1)
Reduced electron-transferring flavoprotein + Ubiquinone <=> Electron-transferring flavoprotein + Ubiquinol (R04433, EC 1.5.5.1)
D-Glucose + Ubiquinone <=> D-Glucono-1,5-lactone + Ubiquinol (R06620, EC 1.1.5.2)
Caffeine + Ubiquinone + H2O <=> 1,3,7-Trimethyluric acid + Ubiquinol (R07980, EC 1.17.5.2)
sn-Glycerol 3-phosphate + Ubiquinone <=> Glycerone phosphate + Ubiquinol (R08657, EC 1.1.5.3)
Hydroxylamine + 2 Ubiquinone + H2O <=> Nitrite + 2 Ubiquinol (R08757)
Ethanol + Ubiquinone <=> Acetaldehyde + Ubiquinol (R09479, EC 1.1.5.5)
2 Ubiquinol + Oxygen <=> 2 Ubiquinone + 2 H2O (R09504, EC 1.10.3.11)
2 Ubiquinol + Oxygen + 4 H+ <=> 2 Ubiquinone + 2 H2O + 4 H+ (R11325, EC 7.1.1.7)
2 Ubiquinol + Oxygen + 8 H+ <=> 2 Ubiquinone + 2 H2O + 8 H+ (R11335, EC 7.1.1.3)
2 Ubiquinol <=> 2 Ubiquinone + 4 H+ + 4 e- (R11885, EC 7.1.1.7)
Ubiquinone + NADH + H+ + 4 H+ <=> Ubiquinol + NAD+ + 4 H+ (R11945, EC 7.1.1.2)
2 Oxygen + Ubiquinol <=> 2 Superoxide + Ubiquinone + 2 H+ (R12508, EC 1.10.3.17)
S-Adenosyl-L-methionine + 3-Demethylubiquinol <=> S-Adenosyl-L-homocysteine + Ubiquinol (R12657, EC 2.1.1.64)
Ubiquinone + Succinate <=> Ubiquinol + Fumarate (R13223, EC 1.3.5.1)

## Pathways
Ubiquinone and other terpenoid-quinone biosynthesis (map00130)
Metabolic pathways (map01100)
Biosynthesis of secondary metabolites (map01110)
Biosynthesis of cofactors (map01240)

## Modules
Ubiquinone biosynthesis, prokaryotes, chorismate (+ polyprenyl-PP) => ubiquinol (M00117)
NADH:ubiquinone oxidoreductase, mitochondria (M00142)
NADH dehydrogenase (ubiquinone) Fe-S protein/flavoprotein complex, mitochondria (M00143)
NADH:quinone oxidoreductase, prokaryotes (M00144)
NAD(P)H:quinone oxidoreductase, chloroplasts and cyanobacteria (M00145)
NADH dehydrogenase (ubiquinone) 1 alpha subcomplex (M00146)
NADH dehydrogenase (ubiquinone) 1 beta subcomplex (M00147)
Succinate dehydrogenase (ubiquinone) (M00148)
Cytochrome bc1 complex (M00152)
Cytochrome bd ubiquinol oxidase (M00153)
Cytochrome o ubiquinol oxidase (M00417)
Ubiquinone biosynthesis, O2-independent, prokaryotes, chorismate (+ polyprenyl-PP) => ubiquinol (M00989)

## Networks
Mitochondrial ROS formation (cancer) (nt06252)
Alzheimer disease (nt06460)
Huntington disease (nt06461)
Parkinson disease (nt06463)
Pathways of neurodegeneration (nt06466)

## Classification
Lipids > PR  Prenol lipids > PR02 Quinones and hydroquinones > PR0201 Ubiquinones

## Comment
Generic compound in reaction hierarchy
n=5-9

## Cross-references
CAS: 56275-39-9
PubChem: 3680
ChEBI: 17976
J-GLOBAL: J28.660E J424.032D J747.427J J981.293H
